RNF180 (ring finger protein 180)
Signalling relations curated in SPIKE. Organism: Homo sapiens.

Interacts with: ZIC2 [PMID 18363970]